Organism: Erwinia tasmaniensis (strain DSM 17950 / CFBP 7177 / CIP 109463 / NCPPB 4357 / Et1/99)

Sub-pathway: pyridoxal 5'-phosphate from pyridoxamine 5'-phosphate
Step 1 of 1: Pyridoxine/pyridoxamine 5'-phosphate oxidase, gene pdxH (ETA_17880), UniProt B2VEN4, EC 1.4.3.5
  pyridoxamine 5'-phosphate + O2 + H2O = pyridoxal 5'-phosphate + H2O2 + NH4(+) [RHEA:15817]
  pyridoxine 5'-phosphate + O2 = pyridoxal 5'-phosphate + H2O2 [RHEA:15149]
  Cofactors: FMN
  Evidence for the pathway: by sequence model

Sub-pathway: pyridoxal 5'-phosphate from pyridoxine 5'-phosphate
Step 1 of 1: Pyridoxine/pyridoxamine 5'-phosphate oxidase, gene pdxH (ETA_17880), UniProt B2VEN4, EC 1.4.3.5
  pyridoxamine 5'-phosphate + O2 + H2O = pyridoxal 5'-phosphate + H2O2 + NH4(+) [RHEA:15817]
  pyridoxine 5'-phosphate + O2 = pyridoxal 5'-phosphate + H2O2 [RHEA:15149]
  Cofactors: FMN
  Function: Catalyzes the oxidation of either pyridoxine 5'-phosphate (PNP) or pyridoxamine 5'-phosphate (PMP) into pyridoxal 5'-phosphate (PLP).
  Evidence for the pathway: by sequence model

Pathway: pyridoxal 5'-phosphate salvage (cofactor metabolism) in Erwinia tasmaniensis (strain DSM 17950 / CFBP 7177 / CIP 109463 / NCPPB 4357 / Et1/99).
